Reaction: S-adenosyl-L-homocysteine + H(+) + N-methyl-terminal-XPK = S-adenosyl-L-methionine + N-terminal-XPK
Mass and charge balanced.
Compounds:
- S-adenosyl-L-homocysteine (MNXM1102167; chebi:57856), C14H20N6O5S, charge 0, SMILES NC1=NC=NC2=C1N=CN2[C@@H]1O[C@H](CSCC[C@H]([NH3+])C(=O)[O-])[C@@H](O)[C@H]1O
- H(+) (MNXM1; mnx:PROTON), H, charge 1, SMILES [H+]
- N-methyl-terminal-XPK (MNXM727449; seedM:cpd27616), C15H28N4O3*2, charge 2, SMILES [*]C[C@H]([NH2+]C)C(=O)N1CCC[C@H]1C(=O)N[C@@H](CCCC[NH3+])C([*])=O
- S-adenosyl-L-methionine (MNXM1363767; chebi:59789), C15H23N6O5S, charge 1, SMILES C[S+](CC[C@H]([NH3+])C(=O)[O-])C[C@H]1O[C@@H](N2C=NC3=C2N=CN=C3N)[C@H](O)[C@@H]1O
- N-terminal-XPK (MNXM729206; seedM:cpd27620), C14H26N4O3*2, charge 2, SMILES [*]C[C@H]([NH3+])C(=O)N1CCC[C@H]1C(=O)N[C@@H](CCCC[NH3+])C([*])=O

The same reaction in each source database:
- ModelSEED: S-Adenosyl-L-methionine + N-terminal-XPK = S-Adenosyl-homocysteine + H+ + N-methyl-terminal-XPK

Names: protein N-terminal methyltransferase; RXN-12889.c
EC numbers: 2.1.1.-
Source identifiers: ModelSEED rxn23229
MetaNetX MNXR176519
